EC 3.4.17.12: carboxypeptidase M (BRENDA) (part 1 of 2)
Reaction: cleavage of C-terminal arginine or lysine residues from polypeptides
Class: Hydrolases > Acting on peptide bonds (peptidases) > Metallocarboxypeptidases
Synonyms: carboxypeptidase M, carboxypeptidase-M, CPM, M14006 (Merops-ID), More

Protein in Homo sapiens: studied in [Deddish 1989, Skidgel 1989, Tan 1995, Tan 2003, Craveiro 2006, Skidgel 2004, Matthews 2004, Skidgel 2006, Schremmer-Danninger 2007, Zhang 2008, Tsakiris 2008, Fujiwara 2007a, Marquez-Curtis 2008, Abdelmagid 2008, De Beuf 2010, Erickson-Johnson 2009, Denis 2013]; CPM (P14384) [Reverter 2004, Deiteren 2007, Deiteren 2009, Zhang 2013, Chu 2019, Lu 2017]
Reaction and mechanism in Homo sapiens: cleavage of C-terminal arginine or lysine residues from polypeptides (catalytic mechanism, active site groove structure involving residues Y242, W241, K228, K269, E264, R127, H66, E69, and H173, substrate interactins) [Reverter 2004]; cleavage of C-terminal arginine or lysine residues from polypeptides (substrate binding via residue Tyr266) [Matthews 2004]
Natural substrates and products in Homo sapiens: the enzyme could inactivate or modulate the activity of peptide hormones either before or after their interaction with plasma membrane receptors [Skidgel 1989]; epidermal growth factor + H2O -> dea-Arg53-epidermal growth factor + arginine [Skidgel 2004]; the enzyme controls the activity of kinins in the kidney, is involved in inflammation, and participates in the metabolism of growth factors that contain C-terminal Arg or Lys residues, e.g. the epidermal growth factor, the nerve growth factor, the hypatocyte growth factor, the macrophage-stimulating protein, or erythropoietin [Skidgel 2004]; the enzyme regulates peptide hormones and growth factors at the cell surface, and is active in the degradation of extracellular proteins in the membrane [Reverter 2004]; the enzyme might be involved in regulating the biological effects of complement anaphylatoxins at sites of tissue injury [Matthews 2004]; EGF + H2O -> des-Arg53-EGF + arginine (EGF, epidermal growth factor) [Tsakiris 2008]; using small substrates of the form benzoyl-Xaa-Arg CPM has the highest catalytic efficiency for substrates with the nonpolar aliphatic residues Ala and Met and aromatic amino acids (Phe, Tyr, Trp) in the penultimate place and the lowest with branched side chains (Ile) [Deiteren 2009]
Substrates and products in Homo sapiens: Dansyl-Ala-Arg + H2O -> Dansyl-Ala + Arg [Deddish 1989, Skidgel 1989, Tan 2003, Craveiro 2006]; benzoyl-Ala-Lys + H2O -> benzoyl-Ala + Lys [Skidgel 1989]; benzoyl-Gly-Arg + H2O -> benzoyl-Gly + Arg [Skidgel 1989, Tan 1995, Deiteren 2007]; benzoyl-Gly-Lys + H2O -> benzoyl-Gly + Lys [Skidgel 1989, Tan 1995, Deiteren 2007]; bradykinin + H2O -> ? [Skidgel 1989]; dynorphin A(1-13) + H2O -> Tyr-Gly-Gly-Phe-Leu-Arg-Arg-Ile-Arg-Pro-Lys-Leu + Lys (i.e. Tyr-Gly-Gly-Phe-Leu-Arg-Arg-Ile-Arg-Pro-Lys-Leu-Lys) [Skidgel 1989, Tan 1995]; Leu5-Arg6-enkephalin + H2O -> ? [Skidgel 1989, Tan 1995]; Met5-Arg6-enkephalin + H2O -> ? [Skidgel 1989, Tan 1995]; Met5-Lys6-enkephalin + H2O -> ? [Skidgel 1989, Tan 1995]; carboxypeptidase M does not hydrolyze the peptidyl dipeptidase substrate furylacryloyl-Phe-Gly-Gly or the carboxypeptidase A substrates benzoyl-Gly-phenyllactic acid and furylacryloyl-Phe-Phe [Skidgel 1989]; Dansyl-Ala-Arg + H2O -> Dansyl-Ala + Arg (substrate used in activity assay) [Craveiro 2006]; removing of the C-terminal Arg residue of the intact kinins and related peptides [Craveiro 2006]; Ala-Ser-His-Leu-Gly-Leu-Ala-Arg + H2O -> Ala-Ser-His-Leu-Gly-Leu-Ala + Arg (human anaphylatoxin C3A fragment 70-77) [Deiteren 2007]; benzoyl-Ala-Arg + H2O -> benzoyl-Ala + Arg [Deiteren 2007]; benzoyl-Asn-Arg + H2O -> benzoyl-Asn + Arg [Deiteren 2007]; benzoyl-Gln-Arg + H2O -> benzoyl-Gln + Arg [Deiteren 2007]; benzoyl-Gly-argininic acid + H2O -> ? [Deiteren 2007]; benzoyl-His-Arg + H2O -> benzoyl-His + Arg [Deiteren 2007]; benzoyl-Ile-Arg + H2O -> benzoyl-Ile + Arg [Deiteren 2007]; benzoyl-Leu-Arg + H2O -> benzoyl-Leu + Arg [Deiteren 2007]; benzoyl-Met-Arg + H2O -> benzoyl-Met + Arg [Deiteren 2007]; benzoyl-Phe-Arg + H2O -> benzoyl-Phe + Arg [Deiteren 2007]; benzoyl-Ser-Arg + H2O -> benzoyl-Ser + Arg [Deiteren 2007]; benzoyl-Thr-Arg + H2O -> benzoyl-Thr + Arg [Deiteren 2007]; benzoyl-Trp-Arg + H2O -> benzoyl-Trp + Arg [Deiteren 2007]; benzoyl-Tyr-Arg + H2O -> benzoyl-Tyr + Arg [Deiteren 2007]; benzoyl-Val-Arg + H2O -> benzoyl-Val + Arg [Deiteren 2007]; bradykinin(-Phe-Arg) + H2O -> ? [Deiteren 2007]; Dansyl-Ala-Arg + H2O -> Dansyl-Ala + Arg (enzyme assay) [Deiteren 2007]; furylacryloyl-Ala-Arg + H2O -> furylacryloyl-Ala + Arg [Deiteren 2007]; furylacryloyl-Ala-Lys + H2O -> furylacryloyl-Ala + Lys [Deiteren 2007]; Gly-Gly-Arg + H2O -> Gly-Gly + Arg [Deiteren 2007]; Gly-Leu-Ala-Arg + H2O -> Gly-Leu-Ala + Arg (human anaphylatoxin C3A fragment 74-77) [Deiteren 2007]
Substrates and products in Homo sapiens: His-Leu-Gly-Leu-Ala-Arg + H2O -> His-Leu-Gly-Leu-Ala + Arg (human anaphylatoxin C3A fragment 72-77) [Deiteren 2007]; Leu-Ala-Arg + H2O -> Leu-Ala + Arg (human anaphylatoxin C3A fragment 75-77) [Deiteren 2007]; Leu-Gly-Leu-Ala-Arg + H2O -> Leu-Gly-Leu-Ala + Arg (human anaphylatoxin C3A fragment 73-77) [Deiteren 2007]; N-(4-hydroxybenzoyl)-Gly-Arg + H2O -> N-(4-hydroxybenzoyl)-Gly + L-arginine [Deiteren 2007]; Pro-Gly-Lys-Ala-Arg + H2O -> Pro-Gly-Lys-Ala + Arg [Deiteren 2007]; Ser-His-Leu-Gly-Leu-Ala-Arg + H2O -> Ser-His-Leu-Gly-Leu-Ala + Arg (human anaphylatoxin C3A fragment 71-77) [Deiteren 2007]; Arg-Pro-Pro-Gly-Phe-Ser-Pro-Phe-Arg + H2O -> Arg-Pro-Pro-Gly-Phe-Ser-Pro-Phe + arginine (bradykinin) [Skidgel 2006]; Lys-Arg-Pro-Pro-Gly-Phe-Ser-Pro-Phe-Arg + H2O -> Lys-Arg-Pro-Pro-Gly-Phe-Ser-Pro-Phe + arginine (kallidin) [Skidgel 2006]; dansyl-Ala-Arg + H2O -> ? (substrate for determination of CPM activity) [Zhang 2008]; SDF-1alpha + H2O -> des-lys SDF-1alpha + lysine (stromal cell-derived factor) [Marquez-Curtis 2008]; benzoyl-Gly-argininic acid + H2O -> benzoyl-Gly + argininic acid [Deiteren 2009]; benzoyl-Gly-L-Arg + H2O -> benzoyl-Gly + L-Arg [Deiteren 2009]; benzoyl-L-Asn-L-Arg + H2O -> benzoyl-L-Asn + L-Arg [Deiteren 2009]; dansyl-L-Ala-L-Arg + H2O -> dansyl-L-Ala + L-Arg [Deiteren 2009]; Hippuryl-L-Lys + H2O -> Hippuric acid + L-Lys [Deiteren 2009]; furylacryloyl-L-Ala-L-Arg + H2O -> furylacryloyl-L-Ala + L-Arg [Abdelmagid 2008]
Metals and ions in Homo sapiens: Co2+ (CoCl2 activates) [Deddish 1989, Skidgel 1989]; Co2+ (CoCl2 activates more than 6-fold at pH 5.5, less than 2-fold at pH 7.5) [Deddish 1989]; KCl (addition of 0.5 M NaCl to the assay buffer does not significantly alter the activities of the wilde-type enzyme with 0.2 mM dansyl-Ala-Arg or the E260Q mutant enzyme but does substantially increase the activity of the E260A mutant, 219%. The enhancement of E260A is not specific for NaCl, as similar increases are detected with other salts such as NaNO3, 249%, KNO3, 256%, KCl, 256%, or Na2SO4, 297%) [Tan 2003]; KNO3 (addition of 0.5 M NaCl to the assay buffer does not significantly alter the activities of the wilde-type enzyme with 0.2 mM dansyl-Ala-Arg or the E260Q mutant enzyme but does substantially increase the activity of the E260A mutant, 219%. The enhancement of E260A is not specific for NaCl, as similar increases are detected with other salts such as NaNO3, 249%, KNO3, 256%, KCl, 256%, or Na2SO4, 297%) [Tan 2003]; Na2SO4 (addition of 0.5 M NaCl to the assay buffer does not significantly alter the activities of the wilde-type enzyme with 0.2 mM dansyl-Ala-Arg or the E260Q mutant enzyme but does substantially increase the activity of the E260A mutant, 219%. The enhancement of E260A is not specific for NaCl, as similar increases are detected with other salts such as NaNO3, 249%, KNO3, 256%, KCl, 256%, or Na2SO4, 297%) [Tan 2003]; NaCl (addition of 0.5 M NaCl to the assay buffer does not significantly alter the activities of the wilde-type enzyme with 0.2 mM dansyl-Ala-Arg or the E260Q mutant enzyme but does substantially increase the activity of the E260A mutant, 219%. The enhancement of E260A is not specific for NaCl, as similar increases are detected with other salts such as NaNO3, 249%, KNO3, 256%, KCl, 256%, or Na2SO4, 297%) [Tan 2003]; NaNO3 (addition of 0.5 M NaCl to the assay buffer does not significantly alter the activities of the wilde-type enzyme with 0.2 mM dansyl-Ala-Arg or the E260Q mutant enzyme but does substantially increase the activity of the E260A mutant, 219%. The enhancement of E260A is not specific for NaCl, as similar increases are detected with other salts such as NaNO3, 249%, KNO3, 256%, KCl, 256%, or Na2SO4, 297%) [Tan 2003]; Zn2+ [Craveiro 2006, Marquez-Curtis 2008]; Co2+ (activates, best at acidic pH) [Skidgel 2004]; the enzyme is a metallopeptidase [Skidgel 2004]; Zn2+ (the enzyme is a metallopeptidase, binding to His66) [Matthews 2004]; Zn2+ (the catalytic center is located in the catalytic domain in a cavity with a funnel-like access that contains the catalytic Zn2+ ion) [Deiteren 2009]
Activators (+) in Homo sapiens: IFN-gamma (CPM activity can be upregulated approximately two-fold in HLMVECs by IL-1beta plus IFN-gamma treatment) [Skidgel 2006]; IL-1beta (CPM activity can be upregulated approximately two-fold in HLMVECs by IL-1beta plus IFN-gamma treatment, IL-1beta alone can upregulate CPM expression) [Skidgel 2006]; lipopolysaccharide (following stimulation with bacterial lipopolysaccharide a marginal upregulation of the expression of carboxypeptidase M is observed) [Schremmer-Danninger 2007]; G-CSF (granulocyte-colony stimulating factor) [Marquez-Curtis 2008]; prolactin/17beta-estradiol does not increase carboxypeptidase M expression [Abdelmagid 2008]
Inhibitors (-) in Homo sapiens: Guanidinoethyl mercaptosuccinic acid [Deddish 1989]; 1,10-phenanthroline [Skidgel 1989, Skidgel 2004, Deiteren 2009]; 2-mercaptomethyl-3-guanidinoethyl thiopropanoic acid [Skidgel 1989]; Cd(CH3COO)2 [Skidgel 1989]; 1,10-phenanthroline (1 mM, 96% inhibition) [Tan 2003]; Guanidinoethyl mercaptosuccinic acid (1 mM, 97% inhibition) [Tan 2003]; Cadmium acetate [Skidgel 2004]; DL-2-mercaptomethyl-3-guanidinoethylthiopropanoic acid (inhibits best at acidic pH) [Skidgel 2004]; Guanidinoethylmercaptosuccinic acid [Skidgel 2004]; MERGETPA [Deiteren 2007]; DL-2-mercaptomethyl-3-guanidino-ethylthiopropanoic acid [Skidgel 2006, Marquez-Curtis 2008]; DL-mercaptomethyl-3-guanidino-ethylthiopropanoic acid [Fujiwara 2007a]; 1,4-dithiothreitol [Deiteren 2009]; 2-Guanidinoethylmercaptosuccinic acid (strong CPM inhibitor) [Deiteren 2009]; 2-mercaptomethyl-3-guanidinoethyl thiopropanoic acid (strong CPM inhibitor) [Deiteren 2009]; Cd2+ [Deiteren 2009]; Co2+ [Deiteren 2009]; EDTA [Deiteren 2009]; Zn2+ [Deiteren 2009]; 2-mercaptomethyl-3-guanidinoethylthiopropanoic acid [Abdelmagid 2008]
Ki in Homo sapiens: 0.000003 mM for MERGETPA (CPMwt) [Deiteren 2007]; 0.000006 mM for MERGETPA (hCPM) [Deiteren 2007]
KM in Homo sapiens: 0.016 mM for bradykinin [Skidgel 1989, Tan 1995]; 0.046 mM for Met5-Arg6-enkephalin [Skidgel 1989, Tan 1995]; 0.063 mM for Leu5-Arg6-enkephalin [Skidgel 1989, Tan 1995]; 0.375 mM for Met5-Lys6-enkephalin [Skidgel 1989, Tan 1995]; 0.059 mM for Dansyl-Ala-Arg (wild-type enzyme lacking the C-terminal hydrophobic membrane anchor signal) [Tan 2003]; 0.102 mM for Dansyl-Ala-Arg (mutant enzyme E260Q) [Tan 2003]; 0.28 mM for Dansyl-Ala-Arg (mutant enzyme E260A) [Tan 2003]; 0.027 mM for Leu-Ala-Arg (CPMwt, pH 7.4, 37°C) [Deiteren 2007]; 0.0277 mM for bradykinin(-Phe-Arg) (CPMwt, pH 7.2, 37°C) [Deiteren 2007]; 0.028 mM for His-Leu-Gly-Leu-Ala-Arg (CPMwt, pH 7.4, 37°C) [Deiteren 2007]; 0.033 mM for Ala-Ser-His-Leu-Gly-Leu-Ala-Arg (CPMwt, pH 7.4, 37°C) [Deiteren 2007]; 0.035 mM for Pro-Gly-Lys-Ala-Arg (CPMwt, pH 7.2, 37°C) [Deiteren 2007]; 0.041 mM for Leu-Gly-Leu-Ala-Arg (CPMwt, pH 7.4, 37°C) [Deiteren 2007]; 0.046 mM for benzoyl-Gly-argininic acid (CPMwt, pH 7.2, 37°C) [Deiteren 2007]; 0.048 mM for benzoyl-Tyr-Arg (CPMwt, pH 7.4, 37°C) [Deiteren 2007]; 0.049 mM for benzoyl-Gly-argininic acid (hCPM, pH 7.2, 37°C) [Deiteren 2007]; 0.05 mM for Gly-Leu-Ala-Arg (CPMwt, pH 7.4, 37°C) [Deiteren 2007]; 0.051 mM for Ser-His-Leu-Gly-Leu-Ala-Arg (CPMwt, pH 7.4, 37°C) [Deiteren 2007]; 0.0584 mM for benzoyl-Phe-Arg (CPMwt, pH 7.4, 37°C) [Deiteren 2007]; 0.068 mM for furylacryloyl-Ala-Arg (hCPM, pH 7.2, 37°C) [Deiteren 2007]; 0.069 mM for benzoyl-Trp-Arg (CPMwt, pH 7.4, 37°C) [Deiteren 2007]; 0.073 mM for Dansyl-Ala-Arg (hCPM, pH 7.2, 37°C) [Deiteren 2007]; 0.083 mM for Dansyl-Ala-Arg (CPMwt, pH 7.2, 37°C) [Deiteren 2007]; 0.09 mM for furylacryloyl-Ala-Arg (CPMwt, pH 7.2, 37°C) [Deiteren 2007]; 0.115 mM for benzoyl-Ala-Arg (CPMwt, pH 7.4, 37°C) [Deiteren 2007]; 0.127 mM for benzoyl-Gln-Arg (CPMwt, pH 7.4, 37°C) [Deiteren 2007]; 0.13 mM for benzoyl-Met-Arg (CPMwt, pH 7.2, 37°C) [Deiteren 2007]; 0.137 mM for benzoyl-Met-Arg (hCPM, pH 7.2, 37°C) [Deiteren 2007]; 0.138 mM for benzoyl-Met-Arg (CPMwt, pH 7.4, 37°C) [Deiteren 2007]; 0.162 mM for benzoyl-Ala-Arg (CPMwt, pH 7.2, 37°C) [Deiteren 2007]; 0.168 mM for benzoyl-Leu-Arg (CPMwt, pH 7.4, 37°C) [Deiteren 2007]; 0.18 mM for benzoyl-Ala-Arg (hCPM, pH 7.2, 37°C) [Deiteren 2007]; 0.192 mM for benzoyl-Thr-Arg (CPMwt, pH 7.4, 37°C) [Deiteren 2007]; 0.205 mM for benzoyl-Ile-Arg (CPMwt, pH 7.4, 37°C) [Deiteren 2007]; 0.206 mM for N-(4-hydroxybenzoyl)-Gly-Arg (CPMwt, pH 7.2, 37°C) [Deiteren 2007]; 0.219 mM for benzoyl-Ser-Arg (CPMwt, pH 7.4, 37°C) [Deiteren 2007]
KM in Homo sapiens: 0.239 mM for benzoyl-His-Arg (CPMwt, pH 7.4, 37°C) [Deiteren 2007]; 0.241 mM for N-(4-hydroxybenzoyl)-Gly-Arg (hCPM, pH 7.2, 37°C) [Deiteren 2007]; 0.255 mM for benzoyl-Gly-Arg (CPMwt, pH 7.2, 37°C) [Deiteren 2007]; 0.264 mM for benzoyl-Val-Arg (CPMwt, pH 7.4, 37°C) [Deiteren 2007]; 0.289 mM for benzoyl-Gly-Arg (CPMwt, pH 7.4, 37°C) [Deiteren 2007]; 0.29 mM for benzoyl-Gly-Arg (hCPM, pH 7.2, 37°C) [Deiteren 2007]; 0.343 mM for benzoyl-Asn-Arg (CPMwt, pH 7.4, 37°C) [Deiteren 2007]; 1.152 mM for furylacryloyl-Ala-Lys (CPMwt, pH 7.2, 37°C) [Deiteren 2007]; 1.181 mM for Gly-Gly-Arg (CPMwt, pH 7.2, 37°C) [Deiteren 2007]; 10.15 mM for Benzoyl-Gly-Lys (hCPM, pH 7.2, 37°C) [Deiteren 2007]; 10.65 mM for Benzoyl-Gly-Lys (CPMwt, pH 7.2, 37°C) [Deiteren 2007]; 0.016 mM for bradykinin (purified CPM in vitro) [Zhang 2008]
kcat in Homo sapiens: 1.77 s-1 for Leu5-Arg6-enkephalin [Skidgel 1989, Tan 1995]; 2.45 s-1 for bradykinin [Skidgel 1989, Tan 1995]; 11.1 s-1 for Met5-Lys6-enkephalin [Skidgel 1989, Tan 1995]; 15.6 s-1 for Met5-Arg6-enkephalin [Skidgel 1989, Tan 1995]; 0.233 s-1 for Dansyl-Ala-Arg (mutant enzyme E260A) [Tan 2003]; 5.12 s-1 for Dansyl-Ala-Arg (wild-type enzyme lacking the C-terminal hydrophobic membrane anchor signal) [Tan 2003]; 6.02 s-1 for Dansyl-Ala-Arg (mutant enzyme E260Q) [Tan 2003]; 1 s-1 for benzoyl-Ile-Arg (CPMwt, pH 7.4, 37°C) [Deiteren 2007]; 1.9 s-1 for Gly-Gly-Arg (CPMwt, pH 7.2, 37°C) [Deiteren 2007]; 3.9 s-1 for benzoyl-Gly-Arg (CPMwt, pH 7.4, 37°C) [Deiteren 2007]; 4.2 s-1 for Leu-Ala-Arg (CPMwt, pH 7.4, 37°C) [Deiteren 2007]; 4.9 s-1 for N-(4-hydroxybenzoyl)-Gly-Arg (CPMwt, pH 7.2, 37°C) [Deiteren 2007]; 5.7 s-1 for benzoyl-Gly-Arg (CPMwt, pH 7.2, 37°C) [Deiteren 2007]; 5.7 s-1 for N-(4-hydroxybenzoyl)-Gly-Arg (hCPM, pH 7.2, 37°C) [Deiteren 2007]; 6.07 s-1 for benzoyl-Gly-Arg (hCPM, pH 7.2, 37°C) [Deiteren 2007]; 6.1 s-1 for Leu-Gly-Leu-Ala-Arg (CPMwt, pH 7.4, 37°C) [Deiteren 2007]; 6.6 s-1 for His-Leu-Gly-Leu-Ala-Arg (CPMwt, pH 7.4, 37°C) [Deiteren 2007]; 6.7 s-1 for Ser-His-Leu-Gly-Leu-Ala-Arg (CPMwt, pH 7.4, 37°C) [Deiteren 2007]; 7.4 s-1 for Ala-Ser-His-Leu-Gly-Leu-Ala-Arg (CPMwt, pH 7.4, 37°C) [Deiteren 2007]; 7.7 s-1 for benzoyl-Val-Arg (CPMwt, pH 7.4, 37°C) [Deiteren 2007]; 8.2 s-1 for Gly-Leu-Ala-Arg (CPMwt, pH 7.4, 37°C) [Deiteren 2007]; 9.6 s-1 for Benzoyl-Gly-Lys (hCPM, pH 7.2, 37°C) [Deiteren 2007]; 11 s-1 for Benzoyl-Gly-Lys (CPMwt, pH 7.2, 37°C) [Deiteren 2007]; 11 s-1 for furylacryloyl-Ala-Lys (CPMwt, pH 7.2, 37°C) [Deiteren 2007]; 11 s-1 for Pro-Gly-Lys-Ala-Arg (CPMwt, pH 7.2, 37°C) [Deiteren 2007]; 14 s-1 for benzoyl-His-Arg (CPMwt, pH 7.4, 37°C) [Deiteren 2007]; 17 s-1 for Dansyl-Ala-Arg (CPMwt, pH 7.2, 37°C) [Deiteren 2007]; 17.6 s-1 for Dansyl-Ala-Arg (hCPM, pH 7.2, 37°C) [Deiteren 2007]; 19 s-1 for benzoyl-Leu-Arg (CPMwt, pH 7.4, 37°C) [Deiteren 2007]; 22 s-1 for benzoyl-Gln-Arg (CPMwt, pH 7.4, 37°C) [Deiteren 2007]; 22.9 s-1 for benzoyl-Thr-Arg (CPMwt, pH 7.4, 37°C) [Deiteren 2007]; 23 s-1 for benzoyl-Trp-Arg (CPMwt, pH 7.4, 37°C) [Deiteren 2007]; 27 s-1 for benzoyl-Tyr-Arg (CPMwt, pH 7.4, 37°C) [Deiteren 2007]; 30 s-1 for bradykinin(-Phe-Arg) (CPMwt, pH 7.2, 37°C) [Deiteren 2007]; 32 s-1 for furylacryloyl-Ala-Arg (hCPM, pH 7.2, 37°C) [Deiteren 2007]; 33 s-1 for benzoyl-Phe-Arg (CPMwt, pH 7.4, 37°C) [Deiteren 2007]; 35 s-1 for benzoyl-Asn-Arg (CPMwt, pH 7.4, 37°C) [Deiteren 2007]
kcat in Homo sapiens: 40 s-1 for furylacryloyl-Ala-Arg (CPMwt, pH 7.2, 37°C) [Deiteren 2007]; 60 s-1 for benzoyl-Ser-Arg (CPMwt, pH 7.4, 37°C) [Deiteren 2007]; 77 s-1 for benzoyl-Ala-Arg (CPMwt, pH 7.4, 37°C) [Deiteren 2007]; 87 s-1 for benzoyl-Met-Arg (CPMwt, pH 7.4, 37°C) [Deiteren 2007]; 88 s-1 for benzoyl-Ala-Arg (hCPM, pH 7.2, 37°C) [Deiteren 2007]; 107 s-1 for benzoyl-Ala-Arg (CPMwt, pH 7.2, 37°C) [Deiteren 2007]; 112 s-1 for benzoyl-Met-Arg (hCPM, pH 7.2, 37°C) [Deiteren 2007]; 130 s-1 for benzoyl-Met-Arg (CPMwt, pH 7.2, 37°C) [Deiteren 2007]; 273 s-1 for benzoyl-Gly-argininic acid (hCPM, pH 7.2, 37°C) [Deiteren 2007]; 316 s-1 for benzoyl-Gly-argininic acid (CPMwt, pH 7.2, 37°C) [Deiteren 2007]; 2.45 s-1 for bradykinin (purified CPM in vitro) [Zhang 2008]
Specific activity in Homo sapiens: 1.344 µmol/min/mg [Tan 1995]; purified recombinant enzyme, relative fluorescent units [Craveiro 2006]; 16474, RFU min-1 mg-1, purification step Mono Q, RFU - relative fluorescence units [Craveiro 2006]; 2415 RFU min-1 mg-1, purification step Superdex 200 HR, RFU - relative fluorescence units [Craveiro 2006]; 9.4 RFU min-1 mg-1, purification step supernatant, RFU - relative fluorescence units [Craveiro 2006]; 14 µmol/min/mg (CPMwt with dansyl-Ala-Arg) [Deiteren 2007]; 19 µmol/min/mg (hCPM with dansyl-Ala-Arg) [Deiteren 2007]
Function in Homo sapiens: physiological function (in HEK-293 cells stably transfected with kinin B1 receptor, co-expression of carboxypeptidase M enhances des-Arg10-kallidin-stimulated increases in intracellular Ca2+ or phosphoinositide turnover. Carboxypeptidase M increases kinin B1 receptor affinity for des-Arg10-kallidin by 5-fold but has no effect on basal kinin B1 receptor-dependent phosphoinositide turnover. Soluble, recombinant carboxypeptidase M binds to HEK cells expressing kinin B1 receptor without stimulating receptor signaling. Carboxypeptidase M positive allosteric action is independent of enzyme activity but depended on interaction of its C-terminal domain with the kinin B1 receptor extracellular loop 2. Disruption of the carboxypeptidase M/kinin B1 receptor interaction or knockdown of carboxypeptidase M in cytokine-treated primary human endothelial cells inhibits the allosteric enhancement of carboxypeptidase M on kinin B1 receptor des-Arg10-kallidin binding or ERK1/2 activation. Carboxypeptidase M also enhances the des-Arg10-kallidin-induced kinin B1 receptor conformational changes) [Zhang 2013]; physiological function (both microRNA-146a-5p and carboxypeptidase M regulate Src and FAK expression, while the Src-FAK signaling pathway is associated with the migration and invasion of multiple tumor cells. The functional and mechanistic relationship of the miR-146a-5p/CPM/Src-FAK axis is demonstrated and its effect on the migration and invasion of colorectal cancer cells) [Lu 2017]
Expression in Homo sapiens: up-regulated (oxidative stress reduction by epoetin delta goes along with the upregulation of renoprotective genes. The expression of carboxypeptidase M is significantly upregulated upon erythropoietin administration in and only in those cell cultures in which an erythropoietin-induced cytoprotective effect is seen. In cultures in which epoetin delta does not show protective effects, no upregulation of carboxypeptidase M is observed) [De Beuf 2010]
Localisation in Homo sapiens: plasma membrane [Deddish 1989, Skidgel 1989, Tan 1995, Skidgel 2006, Zhang 2008]; plasma membrane (expression of wild-type and mutant enzymes in COS-7 cells or HEK-293 cells.The wild-type and S406A and S406T mutants are expressed on the plasma membrane in glycosylphosphatidylinositol-anchored form, the S406P mutant is not and is retained in a perinuclear location) [Tan 2003]; membrane [Craveiro 2006, Deiteren 2007, Schremmer-Danninger 2007, Tsakiris 2008, Fujiwara 2007a, Marquez-Curtis 2008, Deiteren 2009, Abdelmagid 2008]; membrane (anchored via glycosylphosphatidylinositol) [Craveiro 2006]; soluble [Craveiro 2006]; cell surface [Skidgel 2004, Reverter 2004, Matthews 2004]; extracellular [Skidgel 2004, Reverter 2004]; plasma membrane (anchored via glycosylphosphatidylinositol) [Skidgel 2004, Reverter 2004, Matthews 2004]
Source tissue in Homo sapiens: placenta (microvilli) [Deddish 1989, Skidgel 1989]; placenta [Tan 1995, Tan 2003, Craveiro 2006, Reverter 2004, Matthews 2004, Deiteren 2007, Schremmer-Danninger 2007, Fujiwara 2007a]; amniotic fluid [Craveiro 2006]; blood vessel [Craveiro 2006, Skidgel 2004]; brain [Craveiro 2006, Skidgel 2004, Deiteren 2009]; intestine [Craveiro 2006, Skidgel 2004]; kidney [Craveiro 2006, Skidgel 2004, Matthews 2004]; lung [Craveiro 2006, Skidgel 2004, Matthews 2004, Skidgel 2006]; peripheral nerve [Craveiro 2006]; seminal plasma [Craveiro 2006, Deiteren 2009]; urine [Craveiro 2006, Deiteren 2009]; nerve (peripheral) [Skidgel 2004]; placenta (microvillus) [Skidgel 2004]; wide tissue distribution [Reverter 2004]; epithelium [Matthews 2004]; macrophage [Matthews 2004]; prostasome [Deiteren 2007]; endothelial cell [Skidgel 2006, Deiteren 2009]; human lung microvascular endothelial cell (HLMVEC) [Skidgel 2006]; decidual cell [Schremmer-Danninger 2007]; HEK-293 cell [Zhang 2008, Zhang 2013]; lung adenocarcinoma cell [Tsakiris 2008]; decidua (interstitial trophoblast) [Fujiwara 2007a]; extravillous trophoblast [Fujiwara 2007a]; JEG-3 cell [Fujiwara 2007a]; trophoblast (endovascular) [Fujiwara 2007a]; bone marrow [Marquez-Curtis 2008]; erythroid cell (erythroid cell progenitor) [Marquez-Curtis 2008]; hematopoietic cell [Marquez-Curtis 2008, Deiteren 2009]; marrow cell (myeloid cell progenitor) [Marquez-Curtis 2008]; megakaryocyte (megakaryocytic cell progenitor) [Marquez-Curtis 2008]; mesenchymal stem cell [Marquez-Curtis 2008, Deiteren 2009]; mononuclear cell [Marquez-Curtis 2008]; peripheral blood cell (mobilized peripheral blood CD34+ cell) [Marquez-Curtis 2008]; polymorphonuclear cell [Marquez-Curtis 2008]; stromal cell [Marquez-Curtis 2008]; adipocyte [Deiteren 2009]; alveolar cell type I [Deiteren 2009]; alveolar macrophage [Deiteren 2009]; B-lymphocyte [Deiteren 2009]; bronchoalveolar lavage fluid [Deiteren 2009]; central nervous system [Deiteren 2009]; chondrocyte [Deiteren 2009]; dendritic cell [Deiteren 2009]; epithelial cell [Deiteren 2009]; fibroblast (very low activity) [Deiteren 2009]; gastrointestinal tract [Deiteren 2009]; glomerular mesangial cell [Deiteren 2009]; granulocyte [Deiteren 2009]; heart (CPM mRNA expression is very low in the human heart) [Deiteren 2009]; kidney (CPM expression is the highest in kidneys) [Deiteren 2009]; liver (CPM mRNA expression is very low in the human liver) [Deiteren 2009]; lung (CPM expression is the highest in lung membrane fractions) [Deiteren 2009]
Source tissue in Homo sapiens: macrophage (CPM expression is the highest in macrophages) [Deiteren 2009]; mesenchymal cell [Deiteren 2009]; osteoblast [Deiteren 2009]; osteosarcoma cell [Deiteren 2009]; pancreas (CPM mRNA expression is very low in the human pancreas) [Deiteren 2009]; peripheral nervous system [Deiteren 2009]; placenta (CPM expression is the highest in placenta) [Deiteren 2009]; pulmonary artery endothelial cell [Deiteren 2009]; skeletal muscle (very low activity) [Deiteren 2009]; T-lymphocyte [Deiteren 2009]; U2-OS cell [Deiteren 2009]; MCF-7 cell [Abdelmagid 2008]; primary human renal tubular epithelial cell [De Beuf 2010]; liposarcoma cell [Erickson-Johnson 2009]; kidney (broad distribution of enzyme along the renal tubular structures in the healthy kidney.Carboxypeptidase M is identified at the parietal epithelium beneath the Bowman's basement membrane and in glomerular mesangial cells. Capillaries, podocytes, and most interstitial cells are CPM negative) [Denis 2013]; renal cell carcinoma cell (tumor cells of renal cell carcinoma subtypes lose carboxypeptidase M expression upon dedifferentiation. There is a correlation between low carboxypeptidase M expression and tumor cell type. Carboxypeptidase M staining is intense on phagocytotic tumor-associated macrophages, and enzyme is also detected in the tumor-associated vasculature. Coexistence of carboxypeptidase M and the epidermal growth factor receptor is detected in papillary renal cell carcinoma) [Denis 2013]
Post-translational modification in Homo sapiens: glycoprotein (carbohydrate content: 23% by weight) [Skidgel 1989, Tan 1995]; glycoprotein (the wild-type enzyme lacking the C-terminal hydrophobic membrane anchor signal contains only 5.4% carbohydrate) [Tan 2003]; glycoprotein (a truncated form, lacking the putative signal sequence for glycosylphosphatidyl anchoring is secreted at high levels into the medium) [Tan 2003]; glycoprotein [Craveiro 2006, Zhang 2008, Deiteren 2009]; glycoprotein (glycosylphosphatidylinositol-anchored protein) [Craveiro 2006, Skidgel 2006]; glycoprotein (the enzyme contains 6 potential glycosylation sites and 23% carbohydrate content) [Skidgel 2004]; glycoprotein (N-glycosylation at Asn89 and partially at Asn21) [Reverter 2004]; the enzyme is not expressed as zymogen [Matthews 2004]; hCPM and CPMwt differ in the nature and relative amount of the N-glycan carbohydrate moities [Deiteren 2007]
Variants in Homo sapiens: E260A (mutation reduces the ratio of turnover-numver to Km-value by 104fold and further decreases stability.Addition of 0.5 M NaCl to the assay buffer does not significantly alter the activities of the wild-type enzyme with 0.2 mM dansyl-Ala-Arg or the E260Q mutant enzyme but does substantially increase the activity of the E260A mutant, 219%. The enhancement of E260A is not specific for NaCl, as similar increases are detected with other salts such as NaNO3, 249%, KNO3, 256%, KCl, 256%, or Na2SO4, 297%) [Tan 2003]; E260Q (mutation has minimal effects on kinetic parameters, but decreased heat stability) [Tan 2003]; E264Q (mutation results in a 10000fold decrease in activity, but the enzyme still binds to p-aminobenzoylarginine-Sepharose and is resistant to trypsin treatment, indicating that the protein is folded properly) [Tan 2003]; S406A (very similar to the wild-type enzyme with regard to expression and release by phosphatidylinositol-specific phospholipase C) [Tan 2003]; S406P (the wild-type and S406A and S406T mutants are expressed on the plasma membrane in glycosylphosphatidylinositol-anchored form, the S406P mutant is not and is retained in a perinuclear location) [Tan 2003]; S406T (very similar to the wild-type enzyme with regard to expression and release by phosphatidylinositol-specific phospholipase C) [Tan 2003]; E264Q (the mutation completely eliminates the CPM activity) [Deiteren 2009]
Subunits in Homo sapiens: x * 62000, human, SDS-PAGE with or without reduction [Skidgel 1989, Tan 1995]; x * 50000, SDS-PAGE [Tan 2003]; x * 62000-70000, recombinant enzyme, SDS-PAGE [Craveiro 2006]; monomer (1 * 62000, glycosylated enzyme, SDS-PAGE, 1 * 47600, deglycosylated enzyme, SDS-PAGE) [Skidgel 2004]; monomer (1 * 50000, recombinant 3'-truncated, glycosylphosphatidylinositol-free enzyme, SDS-PAGE) [Reverter 2004]; catalytic domain structure [Reverter 2004]; monomer (1 * 48000, X-ray crystallography) [Deiteren 2009]
Molecular weight in Homo sapiens: 73000 Da (gel filtration) [Deddish 1989, Skidgel 2004]; 62000 Da (x * 62000, human, SDS-PAGE with or without reduction) [Skidgel 1989, Tan 1995]; 50000 Da (x * 50000, SDS-PAGE) [Tan 2003]; 62000 Da (determined by SDS-PAGE) [Craveiro 2006]; 47600 Da (1 * 62000, glycosylated enzyme, SDS-PAGE, 1 * 47600, deglycosylated enzyme, SDS-PAGE) [Skidgel 2004]; 62000 Da (1 * 62000, glycosylated enzyme, SDS-PAGE, 1 * 47600, deglycosylated enzyme, SDS-PAGE) [Skidgel 2004]; 50000 Da (1 * 50000, recombinant 3-truncated, glycosylphosphatidylinositol-free enzyme, SDS-PAGE) [Reverter 2004]; 49000 Da (determined by SDS-PAGE) [Deiteren 2007]; 48000 Da (deglycosylated protein, calculated from amino acid sequence) [Deiteren 2009]
pH optimum in Homo sapiens: 7-8 [Deddish 1989]; 7 (hydrolysis of benzoyl-Ala-Lys) [Skidgel 1989]; 6.5-7.5 [Tan 2003]; 7 (neutral pH) [Craveiro 2006]; neutral pH-optimum [Skidgel 2004]; 7.2 (enzyme assay) [Deiteren 2007]; 7 (neutral pH optimum) [Zhang 2008]
pH range in Homo sapiens: 5.5-8 (pH 5.5: about 35% of maximal activity, pH 7.0-8.0: activity maximum) [Deddish 1989]; 5.5-9 (pH 5.5: 25% of maximal activity, pH 9.0: about 60% of maximal activity) [Skidgel 1989]
Temperature optimum in Homo sapiens: 37 °C (enzyme assay) [Deiteren 2007]; 37 °C (activity assay) [Zhang 2008]
pH stability in Homo sapiens: 4 (1 h, room temperature, 33% loss of activity) [Skidgel 1989]; 4.3 (1 h, room temperature, 17% loss of activity) [Skidgel 1989]; 4.5-5 (1 h, room temperature, stable) [Skidgel 1989]
Thermal stability in Homo sapiens: 37 °C (wild-type enzyme and mutant enzymes E260Q and E260A are stable) [Tan 2003]; 45 °C (15 min, 50% inactivation of mutant enzyme E260A) [Tan 2003]; 49 °C (15 min, 15 min, 50% inactivation of mutant enzyme E260Q) [Tan 2003]; 50 °C (15 min, complete inactivation of mutant enzyme E260A) [Tan 2003]; 53 °C (15 min, wild-type enzyme retains 50% of its activity) [Tan 2003]
Storage in Homo sapiens: -20°C, 50% v/v glycerol, stable for at least 1 year [Tan 1995]
Crystal structure in Homo sapiens: purified, recombinant, glycosylphosphatidylinositol-free enzyme, X-ray diffraction structure determination and analysis at 3.0 A resolution, modelling [Reverter 2004]

References:
[Deddish 1989] Deddish, P.A.; Skidgel, R.A.; Erdös, E.G. Enhanced Co2+ activation and inhibitor binding of carboxypeptidase M at low pH. Similarity to carboxypeptidase H (enkephalin convertase) (1989), Biochem. J., 261, 289-291.
[Skidgel 1989] Skidgel, R.A.; Davis, R.M.; Tan, F. Human carboxypeptidase M. Purification and characterization of a membrane-bound carboxypeptidase that cleaves peptide hormones (1989), J. Biol. Chem., 264, 2236-2241.
[Tan 1995] Tan, F.; Deddish, P.A.; Skidgel, R.A. Human carboxypeptidase M (1995), Methods Enzymol., 248, 663-675.
[Tan 2003] Tan, F.; Balsitis, S.; Black, J.K.; Blochl, A.; Mao, J.F.; Becker, R.P.; Schacht, D.; Skidgel, R.A. Effect of mutation of two critical glutamic acid residues on the activity and stability of human carboxypeptidase M and characterization of its signal for glycosylphosphatidylinositol anchoring (2003), Biochem. J., 370, 567-578.
[Craveiro 2006] Craveiro, R.B.; Ramalho, J.D.; Chagas, J.R.; Wang, P.H.; Casarini, D.; Pesquero, J.L.; Araujo, R.C.; Pesquero, J.B. High expression of human carboxypeptidase M in Pichia pastoris: purification and partial characterization (2006), Braz. J. Med. Biol. Res., 39, 211-217.
[Skidgel 2004] Skidgel, R.A. Carboxypeptidase M (2004), Handbook of Proteolytic Enzymes (Barrett, J. ; Rawlings, N. D. ; Woessner, J. F. , eds. ) Academic Press, 2, 851-854.
[Reverter 2004] Reverter, D.; Maskos, K.; Tan, F.; Skidgel, R.A.; Bode, W. Crystal structure of human carboxypeptidase M, a membrane-bound enzyme that regulates peptide hormone activity (2004), J. Mol. Biol., 338, 257-269.
[Matthews 2004] Matthews, K.W.; Mueller-Ortiz, S.L.; Wetsel, R.A. Carboxypeptidase N: a pleiotropic regulator of inflammation (2004), Mol. Immunol., 40, 785-793.
[Deiteren 2007] Deiteren, K.; Surpateanu, G.; Gilany, K.; Willemse, J.L.; Hendriks, D.F.; Augustyns, K.; Laroche, Y.; Scharpe, S.; Lambeir, A.M. The role of the S1 binding site of carboxypeptidase M in substrate specificity and turn-over (2007), Biochim. Biophys. Acta, 1774, 267-277.
[Skidgel 2006] Skidgel, R.A.; Stanisavljevic, S.; Erdoes, E.G. Kinin- and angiotensin-converting enzyme (ACE) inhibitor-mediated nitric oxide production in endothelial cells (2006), Biol. Chem., 387, 159-165.
[Schremmer-Danninger 2007] Schremmer-Danninger, E.; Naegler, D.K.; Miska, K.; Flaig, M.J.; Faussner, A.; Fink, E.; Raggi, M.C.; Jochum, M.; Rehbock, J. Kinin receptors in stimulated and characterized decidua tissue-derived cells (2007), Int. Immunopharmacol., 7, 103-112.
[Zhang 2008] Zhang, X.; Tan, F.; Zhang, Y.; Skidgel, R.A. Carboxypeptidase M and kinin B1 receptors interact to facilitate efficient B1 signaling from B2 agonists (2008), J. Biol. Chem., 283, 7994-8004.
[Tsakiris 2008] Tsakiris, I.; Soos, G.; Nemes, Z.; Kiss, S.S.; Andras, C.; Szanto, J.; Dezso, B. The presence of carboxypeptidase-M in tumour cells signifies epidermal growth factor receptor expression in lung adenocarcinomas: The coexistence predicts a poor prognosis regardless of EGFR levels (2008), J. Cancer Res. Clin. Oncol., 134, 439-451.
[Fujiwara 2007a] Fujiwara, H. Membrane-bound peptidases regulate human extravillous trophoblast invasion (2007), Placenta, 28 Suppl A, S70-S75.
[Marquez-Curtis 2008] Marquez-Curtis, L.; Jalili, A.; Deiteren, K.; Shirvaikar, N.; Lambeir, A.M.; Janowska-Wieczorek, A. Carboxypeptidase M expressed by human bone marrow cells cleaves the C-terminal lysine of SDF-1{alpha}: Another player in hematopoietic stem/progenitor cell mobilization? (2008), Stem Cells, 26, 1211-1220.
[Deiteren 2009] Deiteren, K.; Hendriks, D.; Scharpe, S.; Lambeir, A.M. Carboxypeptidase M: Multiple alliances and unknown partners (2009), Clin. Chim. Acta, 399, 24-39.
[Abdelmagid 2008] Abdelmagid, S.A.; Too, C.K. Prolactin and estrogen up-regulate carboxypeptidase-D to promote nitric oxide production and survival of MCF-7 breast cancer cells (2008), Endocrinology, 149, 4821-4828.
[De Beuf 2010] De Beuf, A.; Hou, X.H.; DHaese, P.C.; Verhulst, A. Epoetin delta reduces oxidative stress in primary human renal tubular cells (2010), J. Biomed. Biotechnol., 2010, 395785.
[Erickson-Johnson 2009] Erickson-Johnson, M.R.; Seys, A.R.; Roth, C.W.; King, A.A.; Hulshizer, R.L.; Wang, X.; Asmann, Y.W.; Lloyd, R.V.; Jacob, E.K.; Oliveira, A.M. Carboxypeptidase M: a biomarker for the discrimination of well-differentiated liposarcoma from lipoma (2009), Mod. Pathol., 22, 1541-1547.
[Zhang 2013] Zhang, X.; Tan, F.; Skidgel, R.A. Carboxypeptidase M is a positive allosteric modulator of the kinin B1 receptor (2013), J. Biol. Chem., 288, 33226-33240.
[Denis 2013] Denis, C.J.; Van Acker, N.; De Schepper, S.; De Bie, M.; Andries, L.; Fransen, E.; Hendriks, D.; Kockx, M.M.; Lambeir, A.M. Mapping of carboxypeptidase m in normal human kidney and renal cell carcinoma: expression in tumor-associated neovasculature and macrophages (2013), J. Histochem. Cytochem., 61, 218-235.
[Chu 2019] Chu, M.; Wu, S.; Wang, W.; Yu, Y.; Zhang, M.; Sang, L.; Tian, T.; Lu, Y.; Yuan, W.; Huang, Q.; Yi, M.; Gao, Y.; Xiao, J.; Lian, Y.; Zhuang, X.; Zhang, Z.F.; Wu, J. Functional variant of the carboxypeptidase M (CPM) gene may affect silica-related pneumoconiosis susceptibility by its expression a multistage case-control study (2019), Occup. Environ. Med., 76, 169-174 .
[Lu 2017] Lu, D.; Yao, Q.; Zhan, C.; Le-Meng, Z.; Liu, H.; Cai, Y.; Tu, C.; Li, X.; Zou, Y.; Zhang, S. MicroRNA-146a promote cell migration and invasion in human colorectal cancer via carboxypeptidase M/src-FAK pathway (2017), Oncotarget, 8, 22674-22684 .